Organism: Homo sapiens

Receptors in cell-cell communication lists:
PTH1R (Parathyroid hormone/parathyroid hormone-related peptide receptor): listed by MetaLinksDB; metabolite binding; score 800
PTH2R (Parathyroid hormone 2 receptor): listed by MetaLinksDB; metabolite binding; score 800
VDR (Vitamin D3 receptor): listed by MetaLinksDB; metabolite activation; metabolite binding; score 898

Ligand: Paricalcitol